The Spiropyran-Photoswitchable Ion Nanochannel (S-PIN) Family (TC 1.D.258)
============================================================

Transporter Classification Database family. Class 1: Channels/Pores; subclass 1.D: Non-Ribosomally Synthesized Channels.

The Spiropyran-Photoswitchable Ion Nanochannel (S-PIN) Family Artificial photomodulated channels represent a significant advancement toward practical photogated systems because of their remote noncontact stimulation. Ion transport behaviors in artificial photomodulated channels require further investigation, especially in multiple nanochannels that closely resemble biological structures. Chen et al. 2024 presented the design and development of photoswitchable ion nanochannels inspired by natural channelrhodopsins (ChRs), utilizing photoresponsive polymers grafted anodic aluminum oxide (AAO) membranes. This approach integrates spiropyran (SP) as photoresponsive molecules into nanochannels through surface-initiated atom transfer radical polymerization (SI-ATRP), creating a responsive system that modulates ionic conductivity and hydrophilicity in response to light stimuli. A key design feature is the reversible ring-opening photoisomerization of spiropyran groups under UV irradiation. This transformation, observable at the molecular level and macroscopically, allows the surface inside the nanochannels to switch between hydrophobic and hydrophilic states, thus efficiently modulating ion transport via changing water wetting behaviors. The patternable and erasable polySP-grafted AAO, based on a controllable and reversible photochromic effect, also shows potential applications in anticounterfeiting. This study pioneers achieving macroscopic anticounterfeiting and photoinduced photoswitching through reversible surface chemistry and expands the application of polymer-grafted structures in multiple nanochannels (Chen et al. 2024).